A KEGG ortholog group

[Functional classification]
  KEGG Orthology (KO) > Brite Hierarchies > Protein families: genetic information processing > Membrane trafficking
  Membrane trafficking > SNARE > SNARE associated proteins > Syntaxin-binding proteins
  Membrane trafficking > Endoplasmic reticulum (ER) - Golgi transport > Others > Others

This ortholog is sec1 family domain-containing protein 1.
KEGG ortholog K19998
Symbol: SCFD1, SLY1

[Genes in model organisms]
  Homo sapiens (human): SCFD1
  Mus musculus (house mouse): Scfd1
  Drosophila melanogaster (fruit fly): Slh
  Caenorhabditis elegans (nematode): sly-1
  Saccharomyces cerevisiae (budding yeast): SLY1
  Arabidopsis thaliana (thale cress): ATSLY1
  Rattus norvegicus (rat): Scfd1
  Danio rerio (zebrafish): scfd1
  Schizosaccharomyces pombe (fission yeast): sly1
  Oryza sativa japonica (Japanese rice): OsJ_11759

[Cross-references]
  COG: COG5158

[References]
  Williams AL et al. rsly1 binding to syntaxin 5 is required for endoplasmic reticulum-to-Golgi transport but does not promote SNARE motif accessibility. Mol Biol Cell 15:162-75 (2004) doi:10.1091/mbc.E03-07-0535
